E3 ubiquitin ligase: ASB4 (ankyrin repeat and SOCS box containing 4)
Species: Homo sapiens
Database: UbiBrowser, known E3 ligase substrates
Description: E3 family: SOCS_VHL_BC-box

Substrates (1):
- ID2 (inhibitor of DNA binding 2): The ubiquitin ligase ASB4 promotes trophoblast differentiation through the degradation of ID2.; PMID 24586788
